2-pyrone-6-carboxylate (cpd34471) in ModelSEED biochemistry

formula C6H3O4, charge -1, mass 139.087; SMILES O=C([O-])c1cccc(=O)o1; InChIKey AUZCNXBFVCKKHV-UHFFFAOYSA-M

Synonyms: 2-pyrone-6-carboxylic acid

MetaCyc CPD-18742

Consumed in:
- Phenol + 2-pyrone-6-carboxylate => (2Z,4E)-2-hydroxy-6-oxo-6-phenoxyhexa-2,4-dienoate (rxn43244)
- 4-Bromophenol + 2-pyrone-6-carboxylate => (2Z,4E)-2-hydroxy-6-oxo-(4-bromophenoxy)-hexa-2,4-dienoate (rxn48015)